GPR6 (G protein-coupled receptor 6)
Signalling relations curated in SPIKE. Organism: Homo sapiens.

Member of: Rhodopsin-alpha (family)